EC 1.1.1.144: perillyl-alcohol dehydrogenase (BRENDA)
Synonyms: ADH, dehydrogenase, perillyl alcohol, perillyl alcohol dehydrogenase, SdPOHDH
KEGG pathways: Limonene and pinene degradation
MetaCyc pathways: limonene degradation III (to perillate); limonene degradation IV (anaerobic)

Protein:
- Acinetobacter calcoaceticus, Thermus sp., Thermus sp. ATN1 [Gillooly 1998, Hoellrigl 2008]
- PL-strain; Pseudomonas sp., Pseudomonas sp. PL- [Ballal 1968]
- from soil; Pseudomonas sp. [Ballal 1966]
- A0A6G5RUH8; Salvia dorisiana [Jongedijk 2020]

Natural substrates and products:
- perillyl alcohol + NAD+ -> perillyl aldehyde + NADH (catalyzes dehydrogenation reaction which is a part of the catabolic sequence of alpha-pinenes and beta-pinenes, limonene, DELTA1-p-methene and p-cymene); Pseudomonas sp., Pseudomonas sp. PL- [Ballal 1968]
- perillyl alcohol + NAD+ -> perillyl aldehyde + NADH + H+; Salvia dorisiana [Jongedijk 2020]

Substrates and products:
- no substrates are p-menthan-7-ol, DELTA1-p-menthen-10-ol, DELTA8-menthen-10-ol, p-menthan-10-ol, myrtenol, isoborneol, borneol, cyclohexenol, o-menthyl benzyl alcohol, phthalyl alcohol, salicylic alcohol, 7-methyl cumic alcohol, ethanol, methanol; Pseudomonas sp., Pseudomonas sp. PL- [Ballal 1968, Ballal 1966]
- (S)-perillylalcohol + NAD+ -> (S)-perillaldehyde + NADH + H+ (52% activity compared to cyclohexanol); Thermus sp., Thermus sp. ATN1 [Hoellrigl 2008]
- perillyl alcohol + NAD+ -> perillyl aldehyde + NADH; Acinetobacter calcoaceticus [Gillooly 1998]
- perillyl alcohol + NAD+ -> perillyl aldehyde + NADH (e.g.: 8-hydroxyphellandrol, cumic alcohol); Pseudomonas sp. [Ballal 1966]
- perillyl alcohol + NAD+ <=> perillyl aldehyde + NADH (e.g.: 8-hydroxyphellandrol, cumic alcohol); Pseudomonas sp., Pseudomonas sp. PL- [Ballal 1968]
- perillyl alcohol + NAD+ <=> perillyl aldehyde + NADH (p-ethyl benzyl alcohol, p-methyl benzyl alcohol); Pseudomonas sp., Pseudomonas sp. PL- [Ballal 1968]
- perillyl alcohol + NAD+ <=> perillyl aldehyde + NADH (rate of the reverse reaction is about 20% of the rate of the forward reaction, oxidizes a number of primary alcohols with the alcohol group allylic to an endocyclic double bond and a 6-membered ring, either aromatic or hydroaromatic); Pseudomonas sp., Pseudomonas sp. PL- [Ballal 1968]

Cofactors:
- inactive with NADP+; Pseudomonas sp. [Ballal 1966]
- inactive with NADP+ and with thionicotinamide adenine dinucleotide; Pseudomonas sp. [Ballal 1968]
- NAD+; Pseudomonas sp. [Ballal 1966]
- NAD+ (also active with some NAD+ analogues, e.g.: 3-acetylpyridine adenine dinucleotide, 3-pyridinealdehyde adenine dinucleotide, deamino-NAD); Pseudomonas sp. [Ballal 1968]
- NAD+ (dependent on); Thermus sp. [Hoellrigl 2008]
- NADH; Pseudomonas sp. [Ballal 1968]

Activators (+):
- dehydrogenase is induced by limonene, alpha-pinene, delta-p-menthene and to lesser extend by p-cymene; Pseudomonas sp. [Ballal 1968]

Inhibitors (-):
- glucose represses the induction of the enzyme by limonene; Pseudomonas sp. [Ballal 1968]
- Ag+ (0.005 mM, complete inhibition, prevented by 10 mM glutathione); Pseudomonas sp. [Ballal 1968]
- Cu2+ (5 mM, complete inhibition, prevented by 5 mM glutathione); Pseudomonas sp. [Ballal 1968]
- Hg2+ (0.005 mM, complete inhibition, prevented by 10 mM glutathione); Pseudomonas sp. [Ballal 1968]
- iodoacetate (10 mM, 95% inhibition, prevented by 10 mM glutathione); Pseudomonas sp. [Ballal 1968]
- NADH (competitive inhibition); Pseudomonas sp. [Ballal 1968]
- Ni2+ (2 mM, 75% inhibition, complete reversion with 5 mM EDTA); Pseudomonas sp. [Ballal 1968]
- o-phenanthroline (at concentrations higher than 3 mM and low concentration of NAD+, about 50% inhibition); Pseudomonas sp. [Ballal 1968]
- p-hydroxymercuribenzoate (0.005 mM, complete inhibition, prevented by 10 mM glutathione); Pseudomonas sp. [Ballal 1968]
- Zn2+ (2 mM, 75% inhibition, complete reversion with 10 mM EDTA); Pseudomonas sp. [Ballal 1968]

KM:
- 0.077 mM for NAD+ (at pH 8.6); Pseudomonas sp. [Ballal 1968]
- 0.119 mM for perillyl alcohol (mutant benzyl alcohol dehydrogenase); Acinetobacter calcoaceticus [Gillooly 1998]

kcat:
- 84 s-1 for perillyl alcohol (mutant benzyl alcohol dehydrogenase); Acinetobacter calcoaceticus [Gillooly 1998]

Specific activity:
- 13 µmol/min/mg (DEAE-eluate); Pseudomonas sp. [Ballal 1968]

Source tissue:
- trichome; Salvia dorisiana [Jongedijk 2020]

Variants:
- R50H (mutation of active site arginine to a histidine can switch substrate specificity of the enzyme benzyl alcohol dehydrogenase (EC 1.1.1.90) so that it has a very much greater preference for perillyl alcohol than for benzyl alcohol); Acinetobacter calcoaceticus [Gillooly 1998]

pH optimum:
- 7 (NADH + perillyl aldehyde); Pseudomonas sp. [Ballal 1968]
- 9.4 (NAD+ + perillyl alcohol); Pseudomonas sp. [Ballal 1968]

pH range:
- 5-8 (pH 5: about 35% of activity maximum, pH 8: about 70% of activity maximum, NADH + perillyl aldehyde); Pseudomonas sp. [Ballal 1968]
- 6.3-10.5 (at pH 6.3 and 10.5: about 10% of activity maximum, perillyl alcohol + NAD+); Pseudomonas sp. [Ballal 1968]

Storage:
- -20°C, for at least 3 days, DEAE eluate; Pseudomonas sp. [Ballal 1968]

Cloning:
- expression in Escherichia coli; Salvia dorisiana [Jongedijk 2020]

Purification:
- from soil; Pseudomonas sp. [Ballal 1966]
- PL-strain; Pseudomonas sp. [Ballal 1968]

Application:
- synthesis (expression of the genes for (-)-limonene synthase (SdLS), a limonene 7-hydroxylase (SdL7H, CYP71A76), a perillyl alcohol dehydrogenase (SdPOHDH) and perillic acid O-methyltransferase (SdPAOMT) in Nicotiana benthamiana in combination with a geranyl diphosphate synthase to boost precursor formation, results in production of methylperillate); Salvia dorisiana [Jongedijk 2020]

Names used:
- ADH; Thermus sp. [Hoellrigl 2008]
- SdPOHDH; Salvia dorisiana [Jongedijk 2020]

References:
[Ballal 1968] Ballal, N.R.; Bhattacharyya, P.K.; Rangachari, P.N. Microbiological transformations of terpenes. XIV. Purification & properties of perillyl alcohol dehydrogenase (1968), Indian J. Biochem., 5, 1-6.
[Ballal 1966] Ballal, N.R.; Bhattacharyya, P.K.; Rangachari, P.N. Perillyl alcohol dehydrogenase from a soil pseudomonad (1966), Biochem. Biophys. Res. Commun., 23, 473-478.
[Gillooly 1998] Gillooly, D.J.; Fewson, C.A. Production of a perillyl alcohol dehydrogenase by site-directed mutagenesis of a benzyl alcohol dehydrogenase (1998), Biotechnol. Lett., 20, 325-327.
[Hoellrigl 2008] Hoellrigl, V.; Hollmann, F.; Kleeb, A.C.; Buehler, K.; Schmid, A. TADH, the thermostable alcohol dehydrogenase from Thermus sp. ATN1: a versatile new biocatalyst for organic synthesis (2008), Appl. Microbiol. Biotechnol., 81, 263-273.
[Jongedijk 2020] Jongedijk, E.; Mueller, S.; van Dijk, A.D.J.; Schijlen, E.; Champagne, A.; Boutry, M.; Levisson, M.; van der Krol, S.; Bouwmeester, H.; Beekwilder, J. Novel routes towards bioplastics from plants elucidation of the methylperillate biosynthesis pathway from Salvia dorisiana trichomes (2020), J. Exp. Bot., 71, 3052-3065 .